Organism: Encephalitozoon cuniculi (strain GB-M1) (Microsporidian parasite)

Sub-pathway: (R)-lactate from methylglyoxal
Step 2 of 2: Probable hydroxyacylglutathione hydrolase ECU02_0580, gene ECU02_0580, UniProt Q8SSH0, EC 3.1.2.6
  an S-(2-hydroxyacyl)glutathione + H2O = a 2-hydroxy carboxylate + glutathione + H(+) [RHEA:21864]
  Cofactors: Zn(2+)
  Location: Cytoplasm. Nucleus

Pathway: methylglyoxal degradation (secondary metabolite metabolism) in Encephalitozoon cuniculi (strain GB-M1) (Microsporidian parasite).
